Pathway figure: Summary diagram of energy metabolism pathway
Paper: Adaptive Evolution of Energy Metabolism-Related Genes in Hypoxia-Tolerant Mammals. Ran Tian, et al. Front Genet. 2017;8:205. PMC5725996, F1
Automatic matches of the figure's words to Homo sapiens gene names (unchecked): GPI, ALDOA, PFKP, PGM1, FBP1, ENO2, PKLR, PCK1, PC, CS, LDHA, LDHD, NDUFV3, NDUFA9, MT-ND5, NDUFA10, ATP6V0A4, MT-ATP8, LHPP, OGDH

Caption: Summary diagram of energy metabolism pathway. Pathway categories were obtained from KEGG. Positively selected genes (PSGs) identified in hypoxia-tolerant mammals are shown in red. The solid lines indicate direct relationships between enzymes and metabolites. The dashed lines indicate that more than one step is involved in a process. Glycolysis (EMP) metabolizes glucose to pyruvate, which provides the cell with ATP under anaerobic conditions (). In contrast, gluconeogenesis (GNG) drives the synthesis of D-glucose from non-carbohydrate sources (e.g., lactate), and some glycolytic enzymes are part of the gluconeogenesis pathway. In the pyruvate metabolism (PM) pathway, pyruvate is processed anaerobically (fermented) to lactate (lactic acid fermentation) or ethanol (alcoholic fermentation), and can be aerobically oxidized to CO2. Of note, lactate and pyruvate is either the product of EMP or the major precursor for GNG; moreover, the former can be converted back to pyruvate when conditions return to normal, or excreted in the urine (). The citrate cycle (TCA) contains genes responsible for the conversion of pyruvate to acetyl CoA under aerobic conditions. Oxidative phosphorylation (OXPHOS) is composed of multi-subunit complexes, encoded by both nuclear and mitochondrial genes, which catalyzes the synthesis of ATP (). In the absence of sufficient oxygen, electron transport ceases and the energy demands of the cell are not maintained ().
